Curated chemical-gene interactions, Comparative Toxicogenomics Database
Organism: Ovis aries

The compound binds to protein:
- PTGS1 (PMID 20669977)
- PTGS2 (PMID 22091869)

The compound results in decreased activity of protein:
- PTGS1, PTGS2 (PMID 24412305)

Interactions in context:
- [the compound co-treated with Aspirin] binds to PTGS1 protein (PMID 20669977)

Compound: Diclofenac (MeSH D004008)
